# High-throughput cluster 135
Organism: Saccharomyces cerevisiae S288C
Source: YHTP2008, clusters from affinity purification and mass spectrometry

Subunits:
- MBA1
- STE11
- STE50

Related known complex: Ste11p-Ste50p complex